Organism: Mus musculus
Source: PhosphoSitePlus kinase-substrate dataset
Notation: residue and position, then seven residues on each side, with modifiable residues in lower case

Substrates (1):
- Upf1 (UPF1 RNA helicase and ATPase): T28 AELLGADtQGSEFEF (in vivo, human kinase)

Kinase: Smg1 (SMG1 nonsense mediated mRNA decay associated PI3K related kinase)
